Left side:
- 7-dehydrocholesterol [cholesta-5,7-dien-3β-ol]: CHEBI:17759; formula C27H44O, charge 0; SMILES CC(C)CCC[C@@H](C)[C@H]1CC[C@H]2C3=CC=C4C[C@@H](O)CC[C@]4(C)[C@H]3CC[C@]12C
- hnu [photon]: CHEBI:30212
Right side:
- calciol: CHEBI:28940; formula C27H44O, charge 0; SMILES C=C1CC[C@H](O)C/C1=C/C=C1\CCC[C@]2(C)[C@@H]([C@H](C)CCCC(C)C)CC[C@@H]12
Reaction SMILES (left to right): [H][C@@]12CC[C@]([H])([C@H](C)CCCC(C)C)[C@@]1(C)CC[C@@]1([H])/C2=C\C=C2\C[C@@H](O)CC[C@@]21C>>[H][C@@]12CC[C@]([H])([C@H](C)CCCC(C)C)[C@@]1(C)CCC/C2=C\C=C1\C[C@@H](O)CCC1=C
Status: approved, chemically balanced.

These participants make up RHEA:36411: 7-dehydrocholesterol + hnu = calciol
Cross-references: KEGG R03311
Comment: This reaction can occur spontaneously. It occurs in presence of UV
